Curated chemical-gene interactions, Comparative Toxicogenomics Database
Organism: Homo sapiens

The compound results in increased expression of protein:
- BAK1, BAX, BBC3 (PMID 20557081)

The compound results in increased activity of protein:
- CASP2, CASP3, CASP9 (PMID 20557081)

The compound results in decreased expression of protein:
- BCL2, BCL2L1 (PMID 20557081)

The compound affects the localization of protein:
- CFL1, CYCS (PMID 20557081)

Interactions in context:
- [benzoylcarbonyl-valyl-aspartyl-valyl-alanyl-aspartyl-fluoromethyl ketone results in decreased activity of CASP2 protein] which results in decreased susceptibility to the compound (PMID 20557081)
- [benzoylcarbonyl-aspartyl-glutamyl-valyl-aspartyl-fluoromethyl ketone results in decreased activity of CASP3 protein] which results in decreased susceptibility to the compound (PMID 20557081)
- [benzyloxycarbonyl-leucyl-glutamyl-histidyl-aspartic acid fluoromethyl ketone results in decreased activity of CASP9 protein] which results in decreased susceptibility to the compound (PMID 20557081)

Compound: methyl antcinate A (MeSH C553655)
